A KEGG ortholog group

This ortholog is cytochrome P450 family 750 subfamily B1.
KEGG ortholog K20563
Symbol: CYP750B1
